Pathway figure: VLX1570 regulates the proliferation and apoptosis of human lung cancer cells through modulating ER stress and the AKT pathway
Paper: VLX1570 regulates the proliferation and apoptosis of human lung cancer cells through modulating ER stress and the AKT pathway. Juan Wang, et al. J Cell Mol Med. 2022 Jan;26(1):108-122. PMC8742231, F8
Automatic matches of the figure's words to Homo sapiens gene names (unchecked): AKT1, AKT2, AKT3, B3GNT2, CCNB1, PARP1, COL11A2, PARP2, PARP3, PARP4, PARP6, PARP8, PARP9, PARP10, PARP11, PARP12, PARP14, PARP15, PARP16, TNKS, TNKS2, TIPARP

Caption: Schematic diagram of the molecular mechanisms by VLX1570 to regulate the growth of lung cancer cells
